# Oxatomide H1-Antihistamine Action (SMP0059044, PW059980)

Organism: Homo sapiens
Category: Metabolite Pathway / Drug Action

## Summary
Oxatomide is a first-generation piperazine H1-antihistamine. H1-antihistamines interfere with the agonist action of histamine at the H1 receptor and are administered to attenuate inflammatory process in order to treat conditions such as allergic rhinitis, allergic conjunctivitis, and urticaria. Reducing the activity of the NF-κB immune response transcription factor through the phospholipase C and the phosphatidylinositol (PIP2) signalling pathways also decreases antigen presentation and the expression of pro-inflammatory cytokines, cell adhesion molecules, and chemotactic factors. Furthermore, lowering calcium ion concentration leads to increased mast cell stability which reduces further histamine release. First-generation antihistamines readily cross the blood-brain barrier and cause sedation and other adverse central nervous system (CNS) effects (e.g. nervousness and insomnia). Second-generation antihistamines are more selective for H1-receptors of the peripheral nervous system (PNS) and do not cross the blood-brain barrier. Consequently, these newer drugs elicit fewer adverse drug reactions.

## Reactions and transport
1. Transport: Calcium [Endoplasmic Reticulum] => Calcium [Cytoplasm]; transporter: Inositol 1,4,5-trisphosphate receptor type 1 (ITPR1)
2. Histamine H1 receptor (Homo sapiens)_Gαq (Homo sapiens)_Guanosine diphosphate_Gβγ (Homo sapiens) (HRH1, GNAQ, GNB1, GNG2) => Histamine_Histamine H1 receptor (Homo sapiens) (HRH1) + Guanosine triphosphate_Gαq (Homo sapiens) (GNAQ) + Gβγ (GNB1, GNG2); in Cell Membrane
3. Water + phosphatidylinositol 4,5-bisphosphate => 1,2-diacyl-sn-glycerol + Inositol 1,4,5-trisphosphate; catalyst: 1-phosphatidylinositol 4,5-bisphosphate phosphodiesterase beta-1 (PLCB1); in Cell Membrane

## Regulation
[Guanosine triphosphate:Gαq] activates (+) Phospholipase C, beta 1
Histamine activates (+) [Histamine H1 receptor:Gαq:Guanosine diphosphate:Gβγ]
1,2-Diacyl-sn-glycerol activates (+) protein kinase C beta
Inositol 1,4,5-trisphosphate activates (+) Inositol 1,4,5-trisphosphate receptor type 1 (ITPR1)
protein kinase C beta activates (+) Nuclear factor NF-kappa-B p105 subunit (NFKB1)
Calcium activates (+) protein kinase C beta
Oxatomide inhibits (-) [Histamine:Histamine H1 receptor]

## Linked pathways
Mast Cells Release Histamine via Histamine

## Proteins
Gβ (GNB1, P62873); Protein kinase C beta type (PRKCB, P05771); Inositol 1,4,5-trisphosphate receptor type 1 (ITPR1, Q14643); Guanine nucleotide-binding protein G(q) subunit alpha (GNAQ, P50148); 1-phosphatidylinositol 4,5-bisphosphate phosphodiesterase beta-1 (PLCB1, Q9NQ66); Gγ (GNG2, P59768); Nuclear factor NF-kappa-B p105 subunit (NFKB1, P19838); Histamine H1 receptor (HRH1, P35367)

## Metabolites
1,2-diacyl-sn-glycerol; Calcium; Guanosine diphosphate; Guanosine triphosphate; Histamine; Inositol 1,4,5-trisphosphate; Oxatomide; Water; phosphatidylinositol 4,5-bisphosphate

## References
PMID 22035879, PMID 7913608, PMID 2174351, PMID 6138301, PMID 11118617, PMID 10760467, PMID 9628581, PMID 27108799, PMID 3095147, PMID 16710414, PMID 10833460, PMID 17974005